Left side:
- CMP-N-acetyl-9-O-acetyl-beta-neuraminate [CMP-N-β-acetyl-9-O-acetylneuraminate(2−)]: CHEBI:229947; formula C22H31N4O17P, charge -2; SMILES CC(=O)N[C@H]1[C@H]([C@H](O)[C@H](O)COC(C)=O)O[C@](OP(=O)([O-])OC[C@H]2O[C@@H](n3ccc(N)nc3=O)[C@H](O)[C@@H]2O)(C(=O)[O-])C[C@@H]1O
- a ganglioside GM3 (d18:1(4E)) [α-N-acetylneuraminosyl-(2→3)-β-D-galactosyl-(1→4)-β-D-glucosyl-(1↔1')-N-acylsphingosine(1−)]: CHEBI:60065; formula C42H72N2O21R, charge -1; SMILES *C(=O)N[C@@H](CO[C@@H]1O[C@H](CO)[C@@H](O[C@@H]2O[C@H](CO)[C@H](O)[C@H](O[C@]3(C(=O)[O-])C[C@H](O)[C@@H](NC(C)=O)[C@H]([C@H](O)[C@H](O)CO)O3)[C@H]2O)[C@H](O)[C@H]1O)[C@H](O)/C=C/CCCCCCCCCCCCC
Right side:
- a ganglioside Ac-O-9-GD3(d18:1(4E)) [α-N-acetyl-9-O-acetylneuraminosyl-(2→8)-α-N-acetylneuraminosyl-(2→3)-β-D-galactosyl-(1→4)-β-D-glucosyl-(1↔1)-ceramide(d18:1(4E))(2−)]: CHEBI:230460; formula C55H90N3O30R, charge -2; SMILES *C(=O)N[C@@H](CO[C@@H]1O[C@H](CO)[C@@H](O[C@@H]2O[C@H](CO)[C@H](O)[C@H](O[C@]3(C(=O)[O-])C[C@H](O)[C@@H](NC(C)=O)[C@H]([C@H](O)[C@@H](CO)O[C@]4(C(=O)[O-])C[C@H](O)[C@@H](NC(C)=O)[C@H]([C@H](O)[C@H](O)COC(C)=O)O4)O3)[C@H]2O)[C@H](O)[C@H]1O)[C@H](O)/C=C/CCCCCCCCCCCCC
- CMP [cytidine 5'-monophosphate(2−)]: CHEBI:60377; formula C9H12N3O8P, charge -2; SMILES Nc1ccn([C@@H]2O[C@H](COP(=O)([O-])[O-])[C@@H](O)[C@H]2O)c(=O)n1
- H(+) [hydron]: CHEBI:15378; formula H, charge 1; SMILES [H+]
Reaction SMILES (left to right): [H][C@@]1([C@H](O)[C@H](O)COC(C)=O)O[C@](OP(=O)([O-])OC[C@H]2O[C@@H](N3C=CC(N)=NC3=O)[C@H](O)[C@@H]2O)(C(=O)[O-])C[C@H](O)[C@H]1NC(C)=O.*C(=O)N[C@@H](CO[C@@H]1O[C@H](CO)[C@@H](O[C@@H]2O[C@H](CO)[C@H](O)[C@H](O[C@]3(C(=O)[O-])C[C@H](O)[C@@H](NC(C)=O)[C@H]([C@H](O)[C@H](O)CO)O3)[C@H]2O)[C@H](O)[C@H]1O)[C@H](O)/C=C/CCCCCCCCCCCCC>>*C(=O)N[C@@H](CO[C@@H]1O[C@H](CO)[C@@H](O[C@@H]2O[C@H](CO)[C@H](O)[C@H](O[C@]3(C(=O)[O-])C[C@H](O)[C@@H](NC(C)=O)[C@]([H])([C@H](O)[C@@H](CO)O[C@]4(C(=O)[O-])C[C@H](O)[C@@H](NC(C)=O)[C@]([H])([C@H](O)[C@H](O)COC(C)=O)O4)O3)[C@H]2O)[C@H](O)[C@H]1O)[C@H](O)/C=C/CCCCCCCCCCCCC.NC1=NC(=O)N([C@@H]2O[C@H](COP(=O)([O-])[O-])[C@@H](O)[C@H]2O)C=C1.[H+]
Status: preliminary, chemically balanced.

These participants make up RHEA:82119: CMP-N-acetyl-9-O-acetyl-beta-neuraminate + a ganglioside GM3 (d18:1(4E)) = a ganglioside Ac-O-9-GD3(d18:1(4E)) + CMP + H(+)
Comment: ST8SIA1 (Q92185) and/or ST8SIA3 (O43173) are sialyltransferases that add a sialyl residue to GM3 and produce GD3, they could also use acetylated sialyl residue as substrate and produce the acetylated GD3. As the major sphingoid base in humans is d18:1, this reaction represents those classes of glycosphingolipids.
Specific form of: a ganglioside GM3 + CMP-N-acetyl-9-O-acetyl-beta-neuraminate = a ganglioside Ac-O-9-GD3 + CMP + H(+) (RHEA:82099)
